Organism: Oleidesulfovibrio alaskensis (strain ATCC BAA-1058 / DSM 17464 / G20) (Desulfovibrio alaskensis)

Sub-pathway: glycine from L-serine
Step 1 of 1: Serine hydroxymethyltransferase, gene glyA (Dde_2432), UniProt Q30YL7, EC 2.1.2.1
  (6R)-5,10-methylene-5,6,7,8-tetrahydrofolate + glycine + H2O = (6S)-5,6,7,8-tetrahydrofolate + L-serine [RHEA:15481]
  Cofactors: pyridoxal 5'-phosphate
  Location: Cytoplasm
  Evidence for the pathway: by sequence model

Pathway: glycine biosynthesis (amino-acid biosynthesis) in Oleidesulfovibrio alaskensis (strain ATCC BAA-1058 / DSM 17464 / G20) (Desulfovibrio alaskensis).
